Matrix metalloproteinases
Mus musculus pathway, WikiPathways WP441
This pathway was inferred from Homo sapiens pathway WP129(r20953)] with a 93% conversion rate.
Classified as: cell-extracellular matrix signaling pathway

Matrix metalloproteinases (MMPs) are zinc-dependent endopeptidases; other family members are adamalysins, serralysins, and astacins. The MMPs belong to a larger family of proteases known as the metzincin superfamily.
Collectively they are capable of degrading all kinds of extracellular matrix proteins, but also can process a number of bioactive molecules. They are known to be involved in the cleavage of cell surface receptors, the release of apoptotic ligands (such as the FAS ligand), and chemokine/cytokine in/activation. MMPs are also thought to play a major role on cell behaviors such as cell proliferation, migration (adhesion/dispersion), differentiation, angiogenesis, apoptosis and host defense.

Source: Wikipedia


Also drawn, without a connecting line: Enamelysin (Mmp20); Metalloelastase (Mmp12); Gelatinases (Mmp2, Mmp9); Matrilysin (Mmp7, MMP26); Other (Mmp23, Mmp27, Mmp28, Mmp19, Mmp21, MMP23A); Collagenases (Mmp8, Mmp13, Mmp1a); Inhibitors (Timp2, Timp1, Timp3, Timp4); Potential Inducers of Transcription (Bsg, Tcf20, Tnf); Membrane-type MMPs (Mmp15, Mmp25, Mmp17, Mmp16, Mmp14, Mmp24); Stromelysins (Mmp11, Mmp3, Mmp10)

Gene products (29): Mmp23, Mmp27, Mmp2, Mmp11, Mmp15, Mmp25, Mmp9, Mmp3, Mmp28, Timp2, Mmp7, Mmp10, Mmp17, Mmp19, Bsg, Mmp12, Mmp16, Tcf20, Mmp14, Mmp21, Mmp20, Timp1, Mmp8, Mmp13, Timp3, Mmp24, Tnf, Mmp1a, Timp4

Diagram labels: Based on Vu & Werb (2000); Matrix metalloproteinases: effectors of; development and normal physiology.; Genes Dev 14:2123-2133
References:
- Vu TH et al. (2000) Matrix metalloproteinases: effectors of development and normal physiology. Genes Dev. PMID 10970876